Level of organisation: Molecular
Cell type: hepatocyte
Component: process gene expression (GO:0010467), object low-density lipoprotein receptor (PR:000009744), action increased
Upstream events: Activation, AhR
Downstream events: Increased, LDL uptake

Name: Up Regulation, LDLR (low density lipoprotein receptor)
Key event 466, AOP-Wiki

Part of:
- AhR activation leading to hepatic steatosis (AOP 57, as key event)